GPC4: pathway-derived functional interactions
Reactome functional interaction network. Organism: Homo sapiens.

- GPC4 acts on [activation] CX3CR1.
- GPC4 is acted on by [activation] HAVCR1, NRP1.
- GPC4 is acted on by [catalysis] B3GALT6, B3GAT1, B3GAT2, B3GAT3, B4GALT7, EXT1, EXT2, FURIN, GLCE, HPSE, HS2ST1, HS3ST1, HS3ST2, HS3ST3A1, HS3ST3B1, HS3ST5, HS3ST6, HS6ST1, HS6ST2, LRP1, LRP2, LRP8, NDST1, NDST2, XYLT1, XYLT2.
- GPC4 is functionally linked, without direction, to [catalysis, inhibition] TMPRSS2.
- GPC4 is functionally linked, without direction, to [same complex, shared input] ACE2, APOA1, APOA2, APOA4, APOB, APOC2, APOC3, APOE, HPSE2.